CDDO-Me Attenuates Astroglial Autophagy via Nrf2-, ERK1/2-SP1- and Src-CK2-PTEN-PI3K/AKT-Mediated Signaling Pathways in the Hippocampus of Chronic Epilepsy Rats
CDDO-Me Attenuates Astroglial Autophagy via Nrf2-, ERK1/2-SP1- and Src-CK2-PTEN-PI3K/AKT-Mediated Signaling Pathways in the Hippocampus of Chronic Epilepsy Rats. Ji-Eun Kim, et al. Antioxidants (Basel). 2021 May;10(5):655. PMC8145743, F8

Schematic depiction representing the effects of CDDO-Me on astroglial autophagy (clasmatodendrosis). CDDO-Me activates Nrf2-mediated antioxidant defense mechanisms and SP1 suppression, which inhibit further ROS synthesis and HSP25 induction, respectively. In addition, CDDO-Me facilitates ERK1/2-SP1-mediated HSP25 suppression that abrogates PI3K/AKT activation. CDDO-Me also abolishes the PI3K-AKT-Bif-1 signaling pathway by repressing Src-CK2-mediated PTEN inhibition.

Possible Homo sapiens genes, matched automatically to the figure's text: SP1, PTEN, GSK3B
Possible Mus musculus genes, matched automatically to the figure's text: Sp1, Pten, Gsk3b
